Relations of Homo sapiens KRTAP20-1 in Comparative Toxicogenomics Database, through Pathway Commons
Gene-to-gene relations here were derived automatically, often by joining two papers through a shared chemical. They need not mean that one gene acts on the other.

KRTAP20-1 is affected by CGP 52608 [PMID 28238834]; aflatoxin B1 [PMID 27153756]; benzo[a]pyrene [PMID 27901495]; cadmium atom [PMID 35301059].
KRTAP20-1 is in a complex with RORA.